Pathway: methylglyoxal degradation
Organism: Thermosynechococcus vestitus (strain NIES-2133 / IAM M-273 / BP-1)

Class: Secondary metabolite metabolism

Sub-pathway: (R)-lactate from methylglyoxal
Step 2 of 2: Hydroxyacylglutathione hydrolase, gene gloB (tll1639), UniProt Q8DIF1, EC 3.1.2.6
  an S-(2-hydroxyacyl)glutathione + H2O = a 2-hydroxy carboxylate + glutathione + H(+) [RHEA:21864]
  Cofactors: Zn(2+)
  Evidence for the pathway: by sequence model
